Orphenadrine
Homo sapiens, Comparative Toxicogenomics Database, MeSH D009966

Orphenadrine results in decreased activity of protein:
- CYP1A2, CYP2E1 (PMID 9241656)
- CYP2B6 (PMID 12464242)

Interactions in context:
- Orphenadrine inhibits the reaction [CYP1A2 protein results in decreased ethylation of 7-ethoxy-4-trifluoromethylcoumarin] (PMID 9241656)
- Orphenadrine inhibits the reaction [CYP1A2 protein results in increased chemical synthesis of 7-hydroxy-4-trifluoromethylcoumarin] (PMID 9241656)
- Orphenadrine inhibits the reaction [CYP2B6 protein results in decreased ethylation of 7-ethoxy-4-trifluoromethylcoumarin] (PMID 9241656)
- Orphenadrine inhibits the reaction [CYP2B6 protein results in increased chemical synthesis of 7-hydroxy-4-trifluoromethylcoumarin] (PMID 9241656)
- Orphenadrine inhibits the reaction [CYP2E1 protein results in decreased ethylation of 7-ethoxy-4-trifluoromethylcoumarin] (PMID 9241656)
- Orphenadrine inhibits the reaction [CYP2E1 protein results in increased chemical synthesis of 7-hydroxy-4-trifluoromethylcoumarin] (PMID 9241656)
- Orphenadrine inhibits the reaction [SLC22A2 protein polymorphism results in increased uptake of 4-(4-dimethylaminostyryl)-1-methylpyridinium] (PMID 21599003)
- Orphenadrine inhibits the reaction [SLC22A2 protein results in increased uptake of 4-(4-dimethylaminostyryl)-1-methylpyridinium] (PMID 21599003)
